Pathway figure: Competition Among Stem Cells Gets Sticky
Paper: Competition Among Stem Cells Gets Sticky. D. Christine Wu, et al. Cell Stem Cell. ;5(5):459-460. PMC2846513, F1

Caption: (A) In wild-type testes, UPD is expressed in hub cells (green) and activates JAK/STAT signaling in adjacent germline stem cells (GSC, dark pink) and cyst progenitor stem cells (CPC, blue). SOCS36E, a target and inhibitor of the JAK/STAT signaling pathway, functions specifically in the CPCs. Asymmetric division of the GSC produces a gonialblast (GB, light pink) that undergoes four rounds of mitotic divisions with incomplete cytokinesis to form 2, 4, 8, and 16 interconnected germ cells (light pink) surrounded by 2 cyst cells (light blue).(B) In a socs36E mutant testes, GSCs are actively displaced by CPCs in the niche due to a specific increase in integrin levels (yellow) at the interface of CPCs and hub cells.
